A human disease entry

Genes
SQSTM1 (sequestosome 1)

Pathways
Autophagy - animal (hsa04140)
Mitophagy - animal (hsa04137)
Necroptosis (hsa04217)
Osteoclast differentiation (hsa04380)

This disease is Distal myopathy with rimmed vacuoles.
KEGG disease H02586
Category: Nervous system disease; Musculoskeletal disease

Distal myopathy with rimmed vacuoles (DMRV) is an autosomal dominant distal myopathy. It has been reported that mutations in SQSTM1 cause this disease. SQSTM1 is an autophagic adaptor that shuttles aggregated and ubiquitinated proteins to the autophagosome.

Parent group
Distal myopathy

Classification
Human diseases in ICD-11 classification > 08 Diseases of the nervous system > Diseases of neuromuscular junction or muscle > Primary disorders of muscles > 8C75  Distal myopathies

Comment
Formerly, Nonaka myopathy [DS:H00596] was also known as DMRV.

Cross-references
ICD-11: 8C75
ICD-10: G71.8
MeSH: D049310
OMIM: 617158

References
Bucelli RC et al. SQSTM1 splice site mutation in distal myopathy with rimmed vacuoles. Neurology 85:665-74 (2015) doi:10.1212/WNL.0000000000001864
